Candidate Homo sapiens genes, from OCR of the figure and alias matching: EGF, SRC, PTEN, MDM2, SIRT3, ENO1, ACLY, LDHA

Caption: Regulation of metabolic reprogramming in cancer cells. Hypoxia-inducible factor-1 (HIF-1) induces expression of genes, which encode glucose transporters, GLUT1 and GLUT3, enzymes of glycolysis and pentose-phosphate pathway, and pyruvate dehydrogenase complex kinase. Activity of HIF-1 is regulated by Ras-protein kinase B (PKB)/Akt-mammalian target of rapamycin (mTOR) axis.
Paper: Metabolic Heterogeneity of Cancer Cells: An Interplay between HIF-1, GLUTs, and AMPK. Nurbubu T. Moldogazieva, et al. Cancers (Basel). 2020 Apr;12(4):862. PMC7226606, F1
Pathway figure: Metabolic reprogramming in cancer cells
